Curated chemical-gene interactions, Comparative Toxicogenomics Database
Organism: Rattus norvegicus

The compound results in increased expression of mRNA:
- Abhd17a, Acbd4, Acot7, Acsl3, Acss1, Actb, Actr1a, Actr3, Acyp1, Adcy2, Aga, Agrn, Akap8l, Anapc4, Ank3, Ankrd10, Ankrd46, Ap2m1, Ap2s1, Aplp1, Apoe, App, Arf1, Arfrp1, Arhgef25, Arl3, Arl6ip4, Arpc1a, Ash2l, Atg12, Atp1a2, Atp2a2, Atp5f1c, Atp5f1d, Atp5mg, Atp5po, Atp6ap1, Atp6v0a1, Atp6v0e2, Atp6v1c1, Atp6v1e1, Atp6v1f, Atpaf2, Atraid, Auh, B3gnt6, Bex3, Bloc1s1, Bnip3l, Bod1, Bud31, C12h12orf43, C20h6orf136, Cadm1, Caly, Camk2a, Camk2b, Camkk1, Capzb, Ccn2, Cct2, Cd9, Cdip1, Celf5, Cend1, Cers5, Cetn3, Chmp2a, Ckb, Clasp2, Clcn3, Cldnd1, Clk1, Cltc, Cnot10, Copg1, Cox6a1, Syne1, Crmp1, Ctnnbip1, Ctsb, Ctss, Cyc1, Dctn3, Ddx1, Ddx39b, Ddx5, Dennd5a, Dgkz, Dhrsx, Dhx15, Dmap1, Dnal4, Dnm1, Dnm1l, Dpm1, Dynlrb1, Dynlt3, Ech1, Eci1, Edf1, Eftud2, Ehmt2, Eif3a, Eif3e, Eif3f, Eif3h, Eif3k, Eif5, Emc3, Emc4, Evl, Fermt2, Fhl2, Fis1, Flcn, G6pd, Gnb5, Gpbp1, Gria2, Grik4, Grina, Gripap1, Gstm3, Gtf2i, Gyg1, Hadhb, Hexb, Hmgn3, Hnrnpa3, Hnrnpd, Hnrnph1, Hspa13, Htra1, Idh2, Idh3g, Immt, Insig2, Itih3, Jtb, Kansl2, Kcnn2, Kctd1, Kctd3, Klhl2, Lamtor5, Lonp1, Luc7l3, Maged1, Mal2 (PMID 16807920)
- Map1a, Map4, Mapk14, Mapre1, Mdh1, Mdh2, Mettl5, Slc71a2, Micu2, Morf4l2, Mpc1, Mpv17l2, Mrfap1, Mrpl20, Mrpl53, Mtarc2, Mtch1, Mycbp2, Myh10, Naa38, Napa, Nbr1, Ncoa1, Ndufa11, Ndufa6, Ndufa8, Ndufb11, Ndufb9, Nono, Nos1ap, Nptx1, Nrgn, Nudt9, Nup88, Oat, Ola1, Otud5, Pabpn1, Pafah1b1, Pcp4, Pcsk2, Pdap1, Pdcd4, Pdrg1, Pebp1, Pfdn1, Pfdn5, Pfkp, Pink1, Pithd1, Pja2, Pkp2, Pkp4, Plekhg5, Polr2b, Polr2f, Pomp, Ppib, Ppp1cc, Ppp1r1a, Ppp3ca, Ppp3r1, Ppp6r1, Prdx2, Psd, Psma2, Psma5, Psmb1, Psmb4, Psmc1, Psmc5, Psmd7, Ptms, Ptov1, Ptpn5, Pum2, Pxylp1, Pygb, R3hdm1, Rab2a, Rab3gap2, Rab7a, Rabggtb, Reep5, Resp18, Rgs7, Rnf146, Rnpep, Rnps1, Rpl27al2, Rpl7l1, Rpn2, Rps5, Rraga, Rtn4, Rtraf, Samm50, Sars1, Sart1, Sat1, Scap, Scg3, Scg5, Schip1, Scn1a, Scp2, Sdf2, Sdha, Sdhd, Septin4, Serpini1, Sirt5, Skp1, Slc1a1, Slc25a3, Slc25a4, Smu1, Snf8, Snrnp27, Snx4, Sod1, Spcs1, Sptbn4, Srrm2, Ssh3, Ssr4, Supt5h, Syf2, Syngr3, Syt5, Tbce, Tcf4, Timm9, Tmem165, Tmem178a, Tmem50b, Tmem59, Tmx2, Tnik, Tomm20, Tp53bp1, Tsc22d1, Ttc9b, Ube2g1, Ubr4, Uchl1, Uqcrfs1, Usp5, Vcp, Vdac2 (PMID 16807920)
- Vps39, Vsnl1, Wars1, Wdr11, Wdr83os, Ywhae, Zc3h7b, Zfp330, Zfp638, Zmynd11, Zranb2 (PMID 16807920)
- Acsl1, Aldoa, Atp5f1b, Atp5mc1, Atp5pb, Atp5pd, Bmpr1a, Gnaz, Igfbp1, Lxn, Mbp, Nr3c2, Rpl10, Rps19, Slc16a1, Stx1b, Syt11, Timp2 (PMID 15469884)

The compound results in decreased expression of mRNA:
- A1cf, Abhd2, Acaca, Acadm, Akap12, Alg10, Amz2, Ap2a2, Apcs, Araf, Arid1a, Arl5a, Arpp21, Atp2b4, Avpr1b, Bcan, Becn1, Blcap, Bmp7, Bok, Bzw2, C8b, Cabin1, Cacna1d, Cacng4, Camk4, Cars1, Cdca4, Cdk5r1, Cdk5rap2, Cdkn2c, Chd6, Chpf2, Cib1, Clcn1, Clic4, Col4a1, Colq, Cplx2, Cpq, Cptp, Cript, Cry2, Csn2, Cxcr3, Cyp2c11, Cyrib, Dab2ip, Dchs1, Ddc, Ddrgk1, Dgat1, Dhx57, Dlx5, Dpep1, Dpp7, Ednra, Ehmt1, Elovl5, Ermp1, Fbxo7, Fcho1, Fdft1, Fgf14, Fhl3, Gfra1, Gltp, Gna12, Gpam, Gramd1b, Gzmk, Hamp, Helz2, Hes1, RT1-DMa, RT1-DMb, Il9r, Irf6, Itih4, Jmjd6, Kat7, Kbtbd4, Kcnh3, Kif3b, Kif4a, Kynu, Lamc1, Lasp1, Lat, Lck, Ldb1, Lepr, Lmo7, Lrp10, Lrp12, Lrp3, Ltc4s, Meaf6, Med16, Mepce, Mrnip, Msmo1, Mtmr7, Mustn1, Mypop, Myrip, Nagk, Nasp, Necap2, Neu2, Notch3, Nprl3, Nqo1, Oprl1, P2rx3, P2rx7, Plbd2, Padi2, Parm1, Pcyt2, Pdlim1, Pla2g10, Plpp4, Plscr3, Pold4, Pole3, Pomgnt2, Popdc2, Ppil3, Ppp2r2b, Prkar2a, Prkch, Prrc2a, Ptdss1, Ptprn2, Rab31, Rai14, Rap1a, Rbks, Rgs5, Rhog, Rimbp2, Rims1, RT1-M3-1, Rxrg, Sar1b, Scd2, Sec23a, Sec61a1, Septin2 (PMID 16807920)
- Serpina4, Skap2, Slc14a2, Slc16a1, Slc17a6, Slc30a1, Slc35f6, Slc39a13, Slco2b1, Snx6, Spryd3, Stard7, Stat1, Stx12, Stxbp5, Syt11, Syt6, Tcof1, Tlcd1, Tmem39b, Tnfsf4, Tob2, Trappc12, Trpc1, Trpv5, Tssc4, Ugt2b35, Unkl, Wnt2b, Zbtb10, Zdhhc9, Zfp354c, Zfp36l1, Zfp592 (PMID 16807920)
- Arf2, Arf3, Atp1a1, Cnn3, Cyp17a1, Erbb3, Fgb, Gabra4, Hsp90ab1, Kcnj9, Mif, Pi4ka, Pi4kb, Pkia, Plaa, Plcd1, Ppp2ca, Prkce, Rala, Tac3, Ywhag (PMID 15469884)

Compound: Ketone Bodies (MeSH D007657)
